antitoxin VapB10/19
KEGG ortholog K28266
Symbol: vapB10_19
